OCIAD1
Organism: Homo sapiens
Identifier: Q9NX40
Protein name: OCIA domain-containing protein 1

Regulation collected from pathway and interaction resources:
- Binding partners, no direction known: SLC30A3 [HINT, HuRI, IntAct; PMID 33961781, 32296183]

Intercellular roles and location: intracellular, transmembrane